Curated chemical-gene interactions, Comparative Toxicogenomics Database
Organism: Homo sapiens

The compound results in increased expression of mRNA:
- CYP11B1, CYP11B2 (PMID 16396990)
- CYP1A1 (PMID 21781905)

The compound results in decreased activity of protein:
- CYP1A2 (PMID 15659567)

Interactions in context:
- the compound promotes the reaction [AHR protein results in increased expression of CYP1A1 mRNA] (PMID 21781905)

Effects on cell and tissue processes:
- the compound inhibits the reaction [Estradiol results in increased cell population proliferation], in Mammary Glands, Human, Cell Line, Tumor (PMID 15465647)
- [Polychlorinated Biphenyls results in increased abundance of the compound] which affects regulation of telomere maintenance, in Blood Cells (PMID 32300848)
- the compound affects telomere maintenance, in Blood (PMID 26452299)

Compound: 3,4,5,3',4',5'-hexachlorobiphenyl (MeSH C027309)
